MNXR182885: (S)-dihydroorotate:quinone oxidoreductase

Reaction: orotate (MNXM235) + a quinol (MNXM4100) = (S)-dihydroorotate (MNXM252) + C15602 (MNXM496895)
Not balanced or not checked.
Compounds:
- orotate (MNXM235; chebi:30839), C5H3N2O4, charge -1, SMILES O=C1C=C(C(=O)[O-])NC(=O)N1
- a quinol (MNXM4100; metacycM:Reduced-Quinones), C6H2O2*4, charge 0, SMILES [*]C1=C([*])C(O)=C([*])C([*])=C1O
- (S)-dihydroorotate (MNXM252; chebi:30864), C5H5N2O4, charge -1, SMILES O=C1C[C@@H](C(=O)[O-])NC(=O)N1
- C15602 (MNXM496895; seedM:cpd19168)

The same reaction in each source database:
- ModelSEED rxn39312 ((S)-dihydroorotate:quinone oxidoreductase): S-Dihydroorotate + C15602 = Orotate + p-Hydroquinone
